CAMK2D (Homo sapiens): relations recorded in PhosphoSitePlus

CAMK2D changes the state of TTN [PMID 1309948, 2457808, 2844759, 5961668, 6218823, 8107964 and 59 more].
CAMK2D controls phosphorylation of ANKRD28 [PMID 16564677, 17023142, 18669648, 19369195, 21712546, 21983960 and 12 more]; CACNB2 [PMID 20194790]; CAMK2B [PMID 19884317, 20736484, 23882029, 24719451, 27251275, 35039634 and 5 more]; CEACAM1 [PMID 17546042, 19909740, 24302721]; HDAC4 [PMID 17179159, 19276368, 23749302]; KCNJ11 [PMID 23223335, 24101510]; KCNQ1 [PMID 29410121]; OCLN [PMID 27185880]; RNF8 [PMID 18669648, 19276368, 19690332, 20393185, 20815410, 21857030 and 12 more]; SCN5A [PMID 21712546, 22514276, 25501501, 25815641]; TPD52 [PMID 17287340, 18212344, 18452278, 18669648, 18707149, 18832449 and 29 more]; TTN [PMID 19764811, 20149875, 22673903, 23213108, 23220127, 23764881 and 3 more].